L-histidine biosynthesis in Halothermothrix orenii (strain H 168 / OCM 544 / DSM 9562)

Class: Amino-acid biosynthesis

Sub-pathway: L-histidine from 5-phospho-alpha-D-ribose 1-diphosphate
Step 1 of 9: ATP phosphoribosyltransferase, gene hisG (Hore_02190), UniProt B8D111, EC 2.4.2.17
  1-(5-phospho-beta-D-ribosyl)-ATP + diphosphate = 5-phospho-alpha-D-ribose 1-diphosphate + ATP [RHEA:18473]
  Location: Cytoplasm
  Function: Catalyzes the condensation of ATP and 5-phosphoribose 1-diphosphate to form N'-(5'-phosphoribosyl)-ATP (PR-ATP). Has a crucial role in the pathway because the rate of histidine biosynthesis seems to be controlled primarily by regulation of HisG enzymatic activity.
  Evidence for the pathway: by sequence model
Step 1 of 9: ATP phosphoribosyltransferase regulatory subunit, gene hisZ (Hore_02180), UniProt B8D110
  Location: Cytoplasm
  Function: Required for the first step of histidine biosynthesis. May allow the feedback regulation of ATP phosphoribosyltransferase activity by histidine.
  Evidence for the pathway: by sequence model
Step 4 of 9: 1-(5-phosphoribosyl)-5-[(5-phosphoribosylamino)methylideneamino] imidazole-4-carboxamide isomerase, gene hisA (Hore_02230), UniProt B8D115, EC 5.3.1.16
  1-(5-phospho-beta-D-ribosyl)-5-[(5-phospho-beta-D-ribosylamino)methylideneamino]imidazole-4-carboxamide = 5-[(5-phospho-1-deoxy-D-ribulos-1-ylimino)methylamino]-1-(5-phospho-beta-D-ribosyl)imidazole-4-carboxamide [RHEA:15469]
  Location: Cytoplasm
  Evidence for the pathway: by sequence model
Step 5 of 9: Imidazole glycerol phosphate synthase subunit HisF, gene hisF (Hore_02240), UniProt B8D116, EC 4.3.2.10
  5-[(5-phospho-1-deoxy-D-ribulos-1-ylimino)methylamino]-1-(5-phospho-beta-D-ribosyl)imidazole-4-carboxamide + L-glutamine = D-erythro-1-(imidazol-4-yl)glycerol 3-phosphate + 5-amino-1-(5-phospho-beta-D-ribosyl)imidazole-4-carboxamide + L-glutamate + H(+) [RHEA:24793]
  Location: Cytoplasm
  Evidence for the pathway: by sequence model
